Organism: Shewanella woodyi (strain ATCC 51908 / MS32)

Member: Cyclic pyranopterin monophosphate synthase, gene moaC (Swoo_4791), UniProt B1KP09, EC 4.6.1.17
  (8S)-3',8-cyclo-7,8-dihydroguanosine 5'-triphosphate = cyclic pyranopterin phosphate + diphosphate [RHEA:49580]
  Function: Catalyzes the conversion of (8S)-3',8-cyclo-7,8-dihydroguanosine 5'-triphosphate to cyclic pyranopterin monophosphate (cPMP).
  Evidence for the pathway: by sequence model

Pathway: molybdopterin biosynthesis (cofactor biosynthesis) in Shewanella woodyi (strain ATCC 51908 / MS32).
